Naringenin <=> Genistein
KEGG reaction R06553

[Equation]
Naringenin <=> Genistein

[Compounds]
* Naringenin (C00509, C15H12O5)
* Genistein (C06563, C15H10O5)

[Substrate-product pairs]
* Naringenin / Genistein (RC01548)

[Comment]
* isoflavone synthase
